SPDEF (SAM pointed domain containing ets transcription factor)
Signalling relations curated in SPIKE. Organism: Homo sapiens.

Member of: ETS TFs (family)
Upstream: MIR510 inhibits (-) SPDEF. Luciferase activity assay [Findlay 2008, PMID 18922924]
Upstream: MIR204 inhibits (-) SPDEF. Luciferase activity assay [Findlay 2008, PMID 18922924]
Interacts with: AR [PMID 10625666]